EC 6.3.4.20: 7-cyano-7-deazaguanine synthase (part 2 of 2)

Reaction catalysed:
- 7-carboxy-7-carbaguanine + NH4(+) + 2 ATP = 7-cyano-7-carbaguanine + 2 AMP + 2 diphosphate + 2 H(+)
Other names: 7-cyano-7-carbaguanine synthase; preQ0 synthase
Comments:
- Binds Zn(2+).
- The enzyme is found in bacteria and archaea.
Class: Ligases (EC 6.-.-.-) > Forming carbon-nitrogen bonds (EC 6.3.-.-) > Other carbon--nitrogen ligases (EC 6.3.4.-)
Rhea reactions: 7-carboxy-7-carbaguanine + NH4(+) + 2 ATP = 7-cyano-7-carbaguanine + 2 AMP + 2 diphosphate + 2 H(+) (RHEA:27982)
Cofactors recorded on its proteins: Zn(2+) (519)
Pathways recorded on its proteins:
- Purine metabolism; 7-cyano-7-deazaguanine biosynthesis (520)

- Methanococcus vannielii (strain ATCC 35089 / DSM 1224 / JCM 13029 / OCM 148 / SB): queC (A6URL5)
- Methanocorpusculum labreanum (strain ATCC 43576 / DSM 4855 / Z): queC (A2STX4)
- Methanoculleus marisnigri (strain ATCC 35101 / DSM 1498 / JR1): queC (A3CXN3)
- Methanopyrus kandleri (strain AV19 / DSM 6324 / JCM 9639 / NBRC 100938): queC (Q8TWG9)
- Methanoregula boonei (strain DSM 21154 / JCM 14090 / 6A8): queC (A7I7A4)
- Methanosarcina acetivorans (strain ATCC 35395 / DSM 2834 / JCM 12185 / C2A): queC (Q8TIF3)
- Methanosarcina barkeri (strain Fusaro / DSM 804): queC (Q46G70)
- Methanosarcina mazei (strain ATCC BAA-159 / DSM 3647 / Goe1 / Go1 / JCM 11833 / OCM 88) (Methanosarcina frisia): queC (Q8PYU8)
- Methanosphaera stadtmanae (strain ATCC 43021 / DSM 3091 / JCM 11832 / MCB-3): queC (Q2NF51)
- Methanosphaerula palustris (strain ATCC BAA-1556 / DSM 19958 / E1-9c): queC (B8GJL3)
- Methanospirillum hungatei JF-1 (strain ATCC 27890 / DSM 864 / NBRC 100397 / JF-1): queC (Q2FS65)
- Methanothermobacter thermautotrophicus (strain ATCC 29096 / DSM 1053 / JCM 10044 / NBRC 100330 / Delta H) (Methanobacterium thermoautotrophicum): queC (O27180)
- Methanothrix thermoacetophila (strain DSM 6194 / JCM 14653 / NBRC 101360 / PT) (Methanosaeta thermophila): queC (A0B6A6)
- Methylibium petroleiphilum (strain ATCC BAA-1232 / LMG 22953 / PM1): queC (A2SCE3)
- Methylobacillus flagellatus (strain ATCC 51484 / DSM 6875 / VKM B-1610 / KT): queC (Q1GYT5)
- Methylococcus capsulatus (strain ATCC 33009 / NCIMB 11132 / Bath): queC (Q609K0)
- Methylorubrum extorquens (strain CM4 / NCIMB 13688) (Methylobacterium extorquens): queC (B7KR63)
- Methylorubrum extorquens (strain PA1) (Methylobacterium extorquens): queC (A9W222)
- Microcystis aeruginosa (strain NIES-843 / IAM M-2473): queC (B0JIA6)
- Myxococcus xanthus (strain DK1622): queC (Q1CYI2)
- Nautilia profundicola (strain ATCC BAA-1463 / DSM 18972 / AmH): queC (B9L986)
- Neisseria gonorrhoeae (strain ATCC 700825 / FA 1090): queC (Q5FA99)
- Neisseria gonorrhoeae (strain NCCP11945): queC (B4RQ61)
- Neisseria meningitidis serogroup A / serotype 4A (strain DSM 15465 / Z2491): queC (Q9JVT8)
- Neisseria meningitidis serogroup B (strain ATCC BAA-335 / MC58): queC (Q9K0Q9)
- Neisseria meningitidis serogroup C (strain 053442): queC (A9M1Y9)
- Neisseria meningitidis serogroup C / serotype 2a (strain ATCC 700532 / DSM 15464 / FAM18): queC (A1KSD4)
- Nitratidesulfovibrio vulgaris (strain ATCC 29579 / DSM 644 / CCUG 34227 / NCIMB 8303 / VKM B-1760 / Hildenborough) (Desulfovibrio vulgaris): queC (Q728E4)
- Nitratidesulfovibrio vulgaris (strain DP4) (Desulfovibrio vulgaris): queC (A1VB03)
- Nitratiruptor sp. (strain SB155-2): queC (A6Q342)
- Nitrobacter hamburgensis (strain DSM 10229 / NCIMB 13809 / X14): queC (Q1QM87)
- Nitrobacter winogradskyi (strain ATCC 25391 / DSM 10237 / CIP 104748 / NCIMB 11846 / Nb-255): queC (Q3SSM7)
- Nitrosococcus oceani (strain ATCC 19707 / BCRC 17464 / JCM 30415 / NCIMB 11848 / C-107): queC (Q3JER4)
- Nitrosomonas europaea (strain ATCC 19718 / CIP 103999 / KCTC 2705 / NBRC 14298): queC (Q82XN5)
- Nitrosomonas eutropha (strain DSM 101675 / C91 / Nm57): queC (Q0AJ94)
- Nitrosospira multiformis (strain ATCC 25196 / NCIMB 11849 / C 71): queC (Q2Y5H4)
- Nostoc punctiforme (strain ATCC 29133 / PCC 73102): queC (B2IUR7)
- Nostoc sp. (strain PCC 7120 / SAG 25.82 / UTEX 2576): queC (Q8YM45)
- Novosphingobium aromaticivorans (strain ATCC 700278 / DSM 12444 / CCUG 56034 / CIP 105152 / NBRC 16084 / F199): queC (Q2G3K1)
- Oceanobacillus iheyensis (strain DSM 14371 / CIP 107618 / JCM 11309 / KCTC 3954 / HTE831): queC (Q8ETE9)
- Parabacteroides distasonis (strain ATCC 8503 / DSM 20701 / CIP 104284 / JCM 5825 / NCTC 11152): queC (A6LIS9)
- Paraburkholderia phymatum (strain DSM 17167 / CIP 108236 / LMG 21445 / STM815) (Burkholderia phymatum): queC (B2JJV1)
- Paraburkholderia phytofirmans (strain DSM 17436 / LMG 22146 / PsJN) (Burkholderia phytofirmans): queC (B2T1L3)
- Paraburkholderia xenovorans (strain LB400): queC (Q146Z6)
- Paracidovorax citrulli (strain AAC00-1) (Acidovorax citrulli): queC (A1TIG3)
- Paracoccus denitrificans (strain Pd 1222): queC (A1B9Q5)
- Paramagnetospirillum magneticum (strain ATCC 700264 / AMB-1) (Magnetospirillum magneticum): queC (Q2W000)
- Parasynechococcus marenigrum (strain WH8102): queC (Q7U3K1)
- Parvibaculum lavamentivorans (strain DS-1 / DSM 13023 / NCIMB 13966): queC (A7HXX1)
- Pasteurella multocida (strain Pm70): queC (Q9CP69)
- Pectobacterium atrosepticum (strain SCRI 1043 / ATCC BAA-672) (Erwinia carotovora subsp. atroseptica): queC (Q6D820)
- Pectobacterium carotovorum subsp. carotovorum (strain PC1): queC (C6DB62)
- Pelobacter propionicus (strain DSM 2379 / NBRC 103807 / OttBd1): queC (A1ANI8)
- Pelotomaculum thermopropionicum (strain DSM 13744 / JCM 10971 / SI): queC (A5D2E1)
- Persephonella marina (strain DSM 14350 / EX-H1): queC (C0QST3)
- Phocaeicola vulgatus (strain ATCC 8482 / DSM 1447 / JCM 5826 / CCUG 4940 / NBRC 14291 / NCTC 11154) (Bacteroides vulgatus): queC (A6L2J2)
- Photobacterium profundum (strain SS9): queC (Q6LTJ7)
- Photorhabdus laumondii subsp. laumondii (strain DSM 15139 / CIP 105565 / TT01) (Photorhabdus luminescens subsp. laumondii): queC (Q7N0M0)
- Picrophilus torridus (strain ATCC 700027 / DSM 9790 / JCM 10055 / NBRC 100828 / KAW 2/3): queC (Q6KZF9)
- Polaromonas naphthalenivorans (strain CJ2): queC (A1VJX7)
- Polaromonas sp. (strain JS666 / ATCC BAA-500): queC (Q12FK2)
- Polynucleobacter asymbioticus (strain DSM 18221 / CIP 109841 / QLW-P1DMWA-1) (Polynucleobacter necessarius subsp. asymbioticus): queC (A4SVH9)
- Porphyromonas gingivalis (strain ATCC 33277 / DSM 20709 / CIP 103683 / JCM 12257 / NCTC 11834 / 2561): queC (B2RJS2)
- Porphyromonas gingivalis (strain ATCC BAA-308 / W83): queC (Q7MV08)
- Prochlorococcus marinus (strain AS9601): queC (A2BTS3)
- Prochlorococcus marinus (strain MIT 9215): queC (A8G7J6)
- Prochlorococcus marinus (strain MIT 9301): queC (A3PFI0)
- Prochlorococcus marinus (strain MIT 9303): queC (A2CDY7)
- Prochlorococcus marinus (strain MIT 9312): queC (Q317V0)
- Prochlorococcus marinus (strain MIT 9313): queC (Q7V3W6)
- Prochlorococcus marinus (strain MIT 9515): queC (A2BZ78)
- Prochlorococcus marinus (strain NATL1A): queC (A2C5G1)
- Prochlorococcus marinus (strain NATL2A): queC (Q46I95)
- Prochlorococcus marinus (strain SARG / CCMP1375 / SS120): queC (Q7V9H8)
- Prochlorococcus marinus subsp. pastoris (strain CCMP1986 / NIES-2087 / MED4): queC (Q7UZH5)
- Prosthecochloris aestuarii (strain DSM 271 / SK 413): queC (B4S6H3)
- Proteus mirabilis (strain HI4320): queC (B4EU60)
- Pseudoalteromonas atlantica (strain T6c / ATCC BAA-1087): queC (Q15RL9)
- Pseudoalteromonas translucida (strain TAC 125): queC (Q3IKE8)
- Pseudomonas aeruginosa (strain ATCC 15692 / DSM 22644 / CIP 104116 / JCM 14847 / LMG 12228 / 1C / PRS 101 / PAO1): queC (Q9I4Z2)
- Pseudomonas aeruginosa (strain LESB58): queC (B7UXV6)
- Pseudomonas aeruginosa (strain UCBPP-PA14): queC (Q02ID8)
- Pseudomonas entomophila (strain DSM 28517 / CCUG 61470 / CECT 7985 / L48): queC (Q1I6F8)
- Pseudomonas fluorescens (strain ATCC BAA-477 / NRRL B-23932 / Pf-5): queC1 (Q4K7E8), queC2 (Q4K6M3)
- Pseudomonas fluorescens (strain Pf0-1): queC (Q3K7W9)
- Pseudomonas fluorescens (strain SBW25): queC (C3JYR8)
- Pseudomonas paraeruginosa (strain DSM 24068 / PA7) (Pseudomonas aeruginosa (strain PA7)): queC (A6V9Z6)
- Pseudomonas putida (Arthrobacter siderocapsulatus): queC (Q9WWW8)
- Pseudomonas putida (strain ATCC 47054 / DSM 6125 / CFBP 8728 / NCIMB 11950 / KT2440): queC (Q88NI3)
- Pseudomonas putida (strain ATCC 700007 / DSM 6899 / JCM 31910 / BCRC 17059 / LMG 24140 / F1): queC (A5VZV6)
- Pseudomonas putida (strain GB-1): queC (B0KTI3)
- Pseudomonas putida (strain W619): queC (B1JD61)
- Pseudomonas savastanoi pv. phaseolicola (strain 1448A / Race 6) (Pseudomonas syringae pv. phaseolicola (strain 1448A / Race 6)): queC (Q48FD4)
- Pseudomonas syringae pv. syringae (strain B728a): queC (Q4ZWK2)
- Pseudomonas syringae pv. tomato (strain ATCC BAA-871 / DC3000): queC (Q87Y44)
- Psychrobacter arcticus (strain DSM 17307 / VKM B-2377 / 273-4): queC (Q4FTN4)
- Psychrobacter cryohalolentis (strain ATCC BAA-1226 / DSM 17306 / VKM B-2378 / K5): queC (Q1QCP3)
- Psychrobacter sp. (strain PRwf-1): queC (A5WGB5)
- Psychromonas ingrahamii (strain DSM 17664 / CCUG 51855 / 37): queC (A1STX3)
- Pyrobaculum aerophilum (strain ATCC 51768 / DSM 7523 / JCM 9630 / CIP 104966 / NBRC 100827 / IM2): queC (Q8ZVX7)
- Pyrococcus abyssi (strain GE5 / Orsay): queC (Q9V2I3)
- Pyrococcus furiosus (strain ATCC 43587 / DSM 3638 / JCM 8422 / Vc1): queC (Q8U4N3)
- Pyrococcus horikoshii (strain ATCC 700860 / DSM 12428 / JCM 9974 / NBRC 100139 / OT-3): queC (O57836)
- Ralstonia nicotianae (strain ATCC BAA-1114 / GMI1000) (Ralstonia solanacearum): queC (Q8Y1F2)
- Ralstonia pickettii (strain 12J): queC (B2U7H6)
- Rhizobium etli (strain ATCC 51251 / DSM 11541 / JCM 21823 / NBRC 15573 / CFN 42): queC (Q2K3X0)
- Rhizobium etli (strain CIAT 652): queC (B3Q0Y0)
- Rhizobium johnstonii (strain DSM 114642 / LMG 32736 / 3841) (Rhizobium leguminosarum bv. viciae): queC (Q1MBE0)
- Rhizobium leguminosarum bv. trifolii (strain WSM2304): queC (B5ZR38)
- Rhizobium meliloti (strain 1021) (Ensifer meliloti) (Sinorhizobium meliloti): queC (Q92UN9)
- Rhizobium rhizogenes (strain K84 / ATCC BAA-868) (Agrobacterium radiobacter): queC (B9JLH9)
- Rhizorhabdus wittichii (strain DSM 6014 / CCUG 31198 / JCM 15750 / NBRC 105917 / EY 4224 / RW1) (Sphingomonas wittichii): queC (A5V652)
- Rhodopirellula baltica (strain DSM 10527 / NCIMB 13988 / SH1): queC (Q7UFU6)
- Rhodopseudomonas palustris (strain ATCC BAA-98 / CGA009): queC (Q6N608)
- Rhodopseudomonas palustris (strain BisA53): queC (Q07ML3)
- Rhodopseudomonas palustris (strain BisB18): queC (Q213Y7)
- Rhodopseudomonas palustris (strain BisB5): queC (Q136L0)
- Rhodopseudomonas palustris (strain HaA2): queC1 (Q2IWJ9), queC2 (Q2IUE0)
- Rhodopseudomonas palustris (strain TIE-1): queC (B3QKK5)
- Rhodospirillum rubrum (strain ATCC 11170 / ATH 1.1.1 / DSM 467 / LMG 4362 / NCIMB 8255 / S1): queC (Q2RSY8)
- Rickettsia africae (strain ESF-5): queC (C3PLH1)
- Rickettsia akari (strain Hartford): queC (A8GPK3)
- Rickettsia bellii (strain OSU 85-389): queC (A8GVR7)
- Rickettsia bellii (strain RML369-C): queC (Q1RJ87)
- Rickettsia canadensis (strain McKiel): queC (A8EZR4)
- Rickettsia conorii (strain ATCC VR-613 / Malish 7): queC (Q92GQ2)
- Rickettsia felis (strain ATCC VR-1525 / URRWXCal2) (Rickettsia azadi): queC (Q4UMZ0)
- Rickettsia massiliae (strain Mtu5): queC (A8F2I5)
- Rickettsia peacockii (strain Rustic): queC (C4K2L7)
- Rickettsia prowazekii (strain Madrid E): queC (Q9ZCM9)
- Rickettsia rickettsii (strain Iowa): queC (B0BUW5)
- Rickettsia rickettsii (strain Sheila Smith): queC (A8GTC6)
- Rickettsia typhi (strain ATCC VR-144 / Wilmington): queC (Q68W43)
- Ruegeria pomeroyi (strain ATCC 700808 / DSM 15171 / DSS-3) (Silicibacter pomeroyi): queC (Q5LM13)
- Ruegeria sp. (strain TM1040) (Silicibacter sp.): queC (Q1GEY7)
- Ruthia magnifica subsp. Calyptogena magnifica: queC (A1AWK9)
- Saccharolobus solfataricus (strain ATCC 35092 / DSM 1617 / JCM 11322 / P2) (Sulfolobus solfataricus): queC (Q981C9)
- Saccharophagus degradans (strain 2-40 / ATCC 43961 / DSM 17024): queC (Q21HP4)
- Salmonella agona (strain SL483): queC (B5EXJ5)
- Salmonella arizonae (strain ATCC BAA-731 / CDC346-86 / RSK2980): queC (A9MM16)
- Salmonella choleraesuis (strain SC-B67): queC (Q57SA8)
- Salmonella dublin (strain CT_02021853): queC (B5FKW0)
- Salmonella enteritidis PT4 (strain P125109): queC (B5QU45)
- Salmonella gallinarum (strain 287/91 / NCTC 13346): queC (B5R6V6)
- Salmonella heidelberg (strain SL476): queC (B4T9F0)
- Salmonella newport (strain SL254): queC (B4SWU8)
- Salmonella paratyphi A (strain AKU_12601): queC (B5BD76)
- Salmonella paratyphi A (strain ATCC 9150 / SARB42): queC (Q5PFP1)
- Salmonella paratyphi B (strain ATCC BAA-1250 / SPB7): queC (A9MWC2)
- Salmonella paratyphi C (strain RKS4594): queC (C0Q7Y0)
- Salmonella schwarzengrund (strain CVM19633): queC (B4TMD3)
- Salmonella typhi: queC (Q8XEU3)
- Salmonella typhimurium (strain LT2 / SGSC1412 / ATCC 700720): queC (Q7CR22)
- Serratia proteamaculans (strain 568): queC (A8GAR6)
- Shewanella amazonensis (strain ATCC BAA-1098 / SB2B): queC (A1S6M5)
- Shewanella baltica (strain OS185): queC (A6WN68)
- Shewanella baltica (strain OS195): queC (A9L185)
- Shewanella baltica (strain OS223): queC (B8E544)
- Shewanella denitrificans (strain OS217 / ATCC BAA-1090 / DSM 15013): queC (Q12MM8)
- Shewanella frigidimarina (strain NCIMB 400): queC (Q082U2)
- Shewanella halifaxensis (strain HAW-EB4): queC (B0TSC0)
- Shewanella loihica (strain ATCC BAA-1088 / PV-4): queC (A3QEN0)
- Shewanella oneidensis (strain ATCC 700550 / JCM 31522 / CIP 106686 / LMG 19005 / NCIMB 14063 / MR-1): queC (Q8EE85)
- Shewanella pealeana (strain ATCC 700345 / ANG-SQ1): queC (A8H532)
- Shewanella piezotolerans (strain WP3 / JCM 13877): queC (B8CM62)
- Shewanella putrefaciens (strain CN-32 / ATCC BAA-453): queC (A4Y6J4)
- Shewanella sediminis (strain HAW-EB3): queC (A8FUY4)
- Shewanella sp. (strain ANA-3): queC (A0KX75)
- Shewanella sp. (strain MR-4): queC (Q0HII5)
- Shewanella sp. (strain MR-7): queC (Q0HVF0)
- Shewanella sp. (strain W3-18-1): queC (A1RJY8)
- Shigella boydii serotype 18 (strain CDC 3083-94 / BS512): queC (B2U4P9)
- Shigella boydii serotype 4 (strain Sb227): queC (Q325F7)
- Shigella dysenteriae serotype 1 (strain Sd197): queC (Q32JK2)
- Shigella flexneri: queC (Q83M51)
- Shigella flexneri serotype 5b (strain 8401): queC (Q0T7D9)
- Shigella sonnei (strain Ss046): queC (Q3Z4V4)
- Shouchella clausii (strain KSM-K16) (Alkalihalobacillus clausii): queC (Q5WG41)
- Sinorhizobium fredii (strain NBRC 101917 / NGR234): queC (Q6W2G5)
- Sodalis glossinidius (strain morsitans): queC (Q2NV74)
- Solidesulfovibrio magneticus (strain ATCC 700980 / DSM 13731 / RS-1) (Desulfovibrio magneticus): queC (C4XPJ3)
- Sphingopyxis alaskensis (strain DSM 13593 / LMG 18877 / RB2256) (Sphingomonas alaskensis): queC1 (Q1GTF3), queC2 (Q1GPS4)
- Staphylococcus aureus (strain COL): queC (Q5HHV8)
- Staphylococcus aureus (strain JH1): queC (A6TZJ0)
- Staphylococcus aureus (strain JH9): queC (A5IQR6)
- Staphylococcus aureus (strain MRSA252): queC (Q6GIT0)
- Staphylococcus aureus (strain MSSA476): queC (Q6GBB8)
- Staphylococcus aureus (strain MW2): queC (Q7A1I5)
- Staphylococcus aureus (strain Mu3 / ATCC 700698): queC (A7WZJ4)
- Staphylococcus aureus (strain Mu50 / ATCC 700699): queC (Q99VR1)
- Staphylococcus aureus (strain N315): queC (Q7A6U7)
- Staphylococcus aureus (strain NCTC 8325 / PS 47): queC (Q2G1X6)
- Staphylococcus aureus (strain Newman): queC (A6QF21)
- Staphylococcus aureus (strain USA300 / TCH1516): queC (A8YZY3)
- Staphylococcus aureus (strain USA300): queC (Q2FIS8)
- Staphylococcus aureus (strain bovine RF122 / ET3-1): queC (Q2YSL9)
- Staphylococcus epidermidis (strain ATCC 12228 / FDA PCI 1200): queC (Q8CTH8)
- Staphylococcus epidermidis (strain ATCC 35984 / DSM 28319 / BCRC 17069 / CCUG 31568 / BM 3577 / RP62A): queC (Q5HR20)
- Staphylococcus haemolyticus (strain JCSC1435): queC (Q4L4D0)
- Staphylococcus saprophyticus subsp. saprophyticus (strain ATCC 15305 / DSM 20229 / NCIMB 8711 / NCTC 7292 / S-41): queC (Q49VQ7)
- Stenotrophomonas maltophilia (strain K279a): queC (B2FRM5)
- Stenotrophomonas maltophilia (strain R551-3): queC (B4ST23)
- Streptococcus mutans serotype c (strain ATCC 700610 / UA159): queC (Q8DUK7)
- Streptococcus thermophilus (strain ATCC BAA-250 / LMG 18311): queC (Q5M4S5)
- Streptococcus thermophilus (strain ATCC BAA-491 / LMD-9): queC (Q03L16)
- Streptococcus thermophilus (strain CNRZ 1066): queC (Q5M064)
- Stutzerimonas stutzeri (strain A1501) (Pseudomonas stutzeri): queC (A4VN94)
- Sulfolobus acidocaldarius (strain ATCC 33909 / DSM 639 / JCM 8929 / NBRC 15157 / NCIMB 11770): queC (Q4JBY3)
- Sulfurihydrogenibium sp. (strain YO3AOP1): queC (B2V5L9)
- Sulfurimonas denitrificans (strain ATCC 33889 / DSM 1251) (Thiomicrospira denitrificans (strain ATCC 33889 / DSM 1251)): queC (Q30RN3)
- Sulfurisphaera tokodaii (strain DSM 16993 / JCM 10545 / NBRC 100140 / 7) (Sulfolobus tokodaii): queC1 (Q96ZD9), queC2 (Q96Y49)
- Sulfurovum sp. (strain NBC37-1): queC (A6Q9Q9)
- Synechococcus elongatus (strain ATCC 33912 / PCC 7942 / FACHB-805) (Anacystis nidulans R2): queC (Q31NK6)
- Synechococcus sp. (strain ATCC 27144 / PCC 6301 / SAUG 1402/1) (Anacystis nidulans): queC (Q5N5K7)
- Synechococcus sp. (strain CC9311): queC (Q0I671)
- Synechococcus sp. (strain CC9605): queC (Q3AGF3)
- Synechococcus sp. (strain CC9902): queC (Q3AUG1)
- Synechococcus sp. (strain RCC307): queC (A5GWT8)
- Synechococcus sp. (strain WH7803): queC (A5GPN0)
- Synechocystis sp. (strain ATCC 27184 / PCC 6803 / Kazusa): queC (Q55468)
- Syntrophobacter fumaroxidans (strain DSM 10017 / MPOB): queC (A0LJR5)
- Syntrophotalea carbinolica (strain DSM 2380 / NBRC 103641 / GraBd1) (Pelobacter carbinolicus): queC (Q3A090)
- Syntrophus aciditrophicus (strain SB): queC (Q2LVL3)
- Thermococcus kodakarensis (strain ATCC BAA-918 / JCM 12380 / KOD1) (Pyrococcus kodakaraensis (strain KOD1)): queC (Q5JHU5)
- Thermoplasma acidophilum (strain ATCC 25905 / DSM 1728 / JCM 9062 / NBRC 15155 / AMRC-C165): queC (Q9HJL6)
- Thermoplasma volcanium (strain ATCC 51530 / DSM 4299 / JCM 9571 / NBRC 15438 / GSS1): queC (Q979P0)
- Thermosynechococcus vestitus (strain NIES-2133 / IAM M-273 / BP-1): queC (Q8DI59)
- Thiobacillus denitrificans (strain ATCC 25259 / T1): queC (Q3SGT8)
- Trichodesmium erythraeum (strain IMS101): queC (Q114E1)
- Trichormus variabilis (strain ATCC 29413 / PCC 7937) (Anabaena variabilis): queC (Q3MAK6)
- Verminephrobacter eiseniae (strain EF01-2): queC (A1WSR5)
- Vesicomyosocius okutanii subsp. Calyptogena okutanii (strain HA): queC (A5CWP9)
- Vibrio campbellii (strain ATCC BAA-1116): queC (A7MW43)
- Vibrio cholerae serotype O1 (strain ATCC 39315 / El Tor Inaba N16961): queC (Q9KS93)
- Vibrio cholerae serotype O1 (strain ATCC 39541 / Classical Ogawa 395 / O395): queC (A5F8G4)
- Vibrio cholerae serotype O1 (strain M66-2): queC (C3LM61)
- Vibrio parahaemolyticus serotype O3:K6 (strain RIMD 2210633): queC (Q87P80)
- Vibrio vulnificus (strain CMCP6): queC (Q8D985)
- Vibrio vulnificus (strain YJ016): queC (Q7ML86)
- Wolinella succinogenes (strain ATCC 29543 / DSM 1740 / CCUG 13145 / JCM 31913 / LMG 7466 / NCTC 11488 / FDC 602W) (Vibrio succinogenes): queC (Q7M8H4)
- Xanthomonas campestris pv. campestris (strain 8004): queC (Q4UXK8)
- Xanthomonas campestris pv. campestris (strain ATCC 33913 / DSM 3586 / NCPPB 528 / LMG 568 / P 25): queC (Q8P6F6)
- Xanthomonas campestris pv. campestris (strain B100): queC (B0RPZ6)
- Xanthomonas citri pv. citri (strain 306): queC (Q8PHW1)
- Xanthomonas euvesicatoria pv. vesicatoria (strain 85-10) (Xanthomonas campestris pv. vesicatoria): queC (Q3BQG4)
- Xanthomonas oryzae pv. oryzae (strain KACC10331 / KXO85): queC (Q5H288)
- Xanthomonas oryzae pv. oryzae (strain MAFF 311018): queC (Q2P553)
- Xanthomonas oryzae pv. oryzae (strain PXO99A): queC (B2STI7)
- Xylella fastidiosa (strain 9a5c): queC (Q9PCC3)
- Xylella fastidiosa (strain M12): queC (B0U2I4)
- Xylella fastidiosa (strain M23): queC (B2I4Y4)
- Xylella fastidiosa (strain Temecula1 / ATCC 700964): queC (Q87CW1)
- Yersinia enterocolitica serotype O:8 / biotype 1B (strain NCTC 13174 / 8081): queC (A1JNM3)
- Yersinia pestis: queC (Q8ZC72)
- Yersinia pestis (strain Pestoides F): queC (A4TPD5)
- Yersinia pestis bv. Antiqua (strain Angola): queC (A9QZP5)
- Yersinia pestis bv. Antiqua (strain Antiqua): queC (Q1C4L5)
- Yersinia pestis bv. Antiqua (strain Nepal516): queC (Q1CL58)
- Yersinia pseudotuberculosis serotype I (strain IP32953): queC (Q66DS7)
- Yersinia pseudotuberculosis serotype IB (strain PB1/+): queC (B2K6W4)
- Yersinia pseudotuberculosis serotype O:1b (strain IP 31758): queC (A7FLB7)
- Yersinia pseudotuberculosis serotype O:3 (strain YPIII): queC (B1JHR4)
- Zymomonas mobilis subsp. mobilis (strain ATCC 31821 / ZM4 / CP4): queC (Q5NNR3)
